Relations of Homo sapiens SPPL2C in Comparative Toxicogenomics Database, through Pathway Commons

SPPL2C is affected by Arsenic Trioxide [PMID 21461292]; Resveratrol [PMID 23557933]; carbamazepine [PMID 25979313]; valproic acid [PMID 29154799].